3,4-dihydroxybenzoate biosynthesis in Acinetobacter baylyi (strain ATCC 33305 / BD413 / ADP1)

Class: Aromatic compound metabolism

Sub-pathway: 3-dehydroquinate from D-quinate (PQQ route)
Step 1 of 1: Quinate/shikimate dehydrogenase (quinone), gene quiA (ACIAD1716), UniProt Q59086, EC 1.1.5.8
  L-quinate + a quinone = 3-dehydroquinate + a quinol [RHEA:23672]
  shikimate + a quinone = 3-dehydroshikimate + a quinol [RHEA:47048]
  Cofactors: pyrroloquinoline quinone
  Location: Cell membrane; Multi-pass membrane protein

Sub-pathway: 3,4-dihydroxybenzoate from 3-dehydroquinate
Step 1 of 2: Catabolic 3-dehydroquinate dehydratase, gene quiB (ACIAD1713), UniProt Q59087, EC 4.2.1.10
  3-dehydroquinate = 3-dehydroshikimate + H2O [RHEA:21096]
  Function: Involved in the biosynthesis of protocatechuate. Catalyzes the catabolic dehydration of 3-dehydroquinate (DHQ) to yield 3-dehydroshikimate.
  Evidence for the pathway: curator inference (PMID:7592351)
Step 2 of 2: 3-dehydroshikimate dehydratase, gene quiC (ACIAD1714), UniProt Q43922, EC 4.2.1.118
  3-dehydroshikimate = 3,4-dihydroxybenzoate + H2O [RHEA:24848]
  Function: Converts dehydroshikimate to protocatechuate.
